Pyrantel Pamoate
Homo sapiens, Comparative Toxicogenomics Database, MeSH D011716

Interactions in context:
- Pyrantel Pamoate binds to and results in increased activity of GPR35 protein (PMID 20826425)
- Pyrantel Pamoate inhibits the reaction [GSTP1 protein results in increased metabolism of 1-chloro-2,4-dinitrobenzene-glutathione conjugate] (PMID 23769903)
